RHEA:25568: nicotinate riboside kinase

Enzyme classification: EC 2.7.1.173, nicotinate riboside kinase
Equation: beta-D-ribosylnicotinate + ATP = nicotinate beta-D-ribonucleotide + ADP + H(+)
Left side:
- beta-D-ribosylnicotinate [D-ribosylnicotinate]: CHEBI:58527; formula C11H13NO6, charge 0; SMILES O=C([O-])c1ccc[n+]([C@@H]2O[C@H](CO)[C@@H](O)[C@H]2O)c1
- ATP [ATP(4−)]: CHEBI:30616; formula C10H12N5O13P3, charge -4; SMILES Nc1ncnc2c1ncn2[C@@H]1O[C@H](COP(=O)([O-])OP(=O)([O-])OP(=O)([O-])[O-])[C@@H](O)[C@H]1O
Right side:
- nicotinate beta-D-ribonucleotide [nicotinate D-ribonucleotide(2−)]: CHEBI:57502; formula C11H12NO9P, charge -2; SMILES O=C([O-])c1ccc[n+]([C@@H]2O[C@H](COP(=O)([O-])[O-])[C@@H](O)[C@H]2O)c1
- ADP [ADP(3−)]: CHEBI:456216; formula C10H12N5O10P2, charge -3; SMILES Nc1ncnc2c1ncn2[C@@H]1O[C@H](COP(=O)([O-])OP(=O)([O-])[O-])[C@@H](O)[C@H]1O
- H(+) [hydron]: CHEBI:15378; formula H, charge 1; SMILES [H+]
Reaction SMILES (left to right): O=C([O-])C1=C[N+]([C@@H]2O[C@H](CO)[C@@H](O)[C@H]2O)=CC=C1.NC1=NC=NC2=C1N=CN2[C@@H]1O[C@H](COP(=O)([O-])OP(=O)([O-])OP(=O)([O-])[O-])[C@@H](O)[C@H]1O>>O=C([O-])C1=CC=C[N+]([C@@H]2O[C@H](COP(=O)([O-])[O-])[C@@H](O)[C@H]2O)=C1.NC1=NC=NC2=C1N=CN2[C@@H]1O[C@H](COP(=O)([O-])OP(=O)([O-])[O-])[C@@H](O)[C@H]1O.[H+]
Status: approved, chemically balanced.
Gene Ontology function: GO:0061769 nicotinate riboside kinase activity
Cross-references: Reactome R-HSA-8869606.5; Reactome R-HSA-8869607.5; MetaCyc RXN-8443; KEGG R03347

Enzymes curated in Swiss-Prot (8 proteins, 6 organisms):
- Homo sapiens (Human): NMRK2, Nicotinamide riboside kinase 2 (Q9NPI5; experimental; PMID:17914902); NMRK1, Nicotinamide riboside kinase 1 (Q9NWW6; experimental; PMID:17914902, PMID:8809081)
- Eremothecium gossypii (strain ATCC 10895 / CBS 109.51 / FGSC 9923 / NRRL Y-1056) (Yeast) (Ashbya gossypii): NRK1, Nicotinamide riboside kinase (P62511; by similarity)
- Mus musculus (Mouse): Nmrk1, Nicotinamide riboside kinase 1 (Q91W63; by similarity); Nmrk2, Nicotinamide riboside kinase 2 (Q9D7C9; by similarity)
- Rattus norvegicus (Rat): Nmrk1, Nicotinamide riboside kinase 1 (Q6AY91; by similarity)
- Saccharomyces cerevisiae (strain ATCC 204508 / S288c) (Baker's yeast): NRK1, Nicotinamide riboside kinase (P53915; by similarity)
- Schizosaccharomyces pombe (strain 972 / ATCC 24843) (Fission yeast): nrk1, Nicotinamide riboside kinase (Q9C0W1; by similarity)

Literature: PMID:18042392, PMID:17914902, PMID:8809081
